Urea
Organism: Mus musculus

Receptors in cell-cell communication lists:
Slc14a1 (Urea transporter 1): listed by MEBOCOST; metabolite transporter
Slc14a2 (Urea transporter 2): listed by MEBOCOST; metabolite transporter
Slc5a1 (Sodium/glucose cotransporter 1): listed by MEBOCOST; metabolite transporter
Slc5a5 (Sodium/iodide cotransporter): listed by MEBOCOST; metabolite transporter